Pathway figure: Glial immune interactions
Paper: Glia–immune interactions post-ischemic stroke and potential therapies. Jessica Hersh, et al. Exp Biol Med (Maywood). 2018 Dec;243(17-18):1302-1312. PMC6348596, F1

Caption: Glial immune interactions. Following ischemic-stroke signaling, mediators trigger glial and immune cell responses leading to inhibition or stimulation of neuronal cell death. These mediators include PAMPs, LPS, DAMPs, and cytokines: IL-4, IL-13, IL-10, IL-15, IL-1α, IFNγ, TNF-α, C1q, and IL-2. When microglia are activated by PAMPs or DAMPs, they change from a resting state to anti-inflammatory state (M2) or pro-inflammatory state (M1), respectively. Microglia in the M1 state can activate resting astrocytes causing their phenotypic shift into reactive astrocytes, resulting in neuronal cell death and exacerbating infarct damage. Microglia in the resting state which express PD-L1 can inhibit CD8+ T-cells by binding to their PD-1 receptor. Activation of astrocytes post-ischemic stroke leads to trans-presentation of IL-15, NK cells, and CD8+ T-cells which facilitate neuronal cell death. Monocyte activation following infarction leads to a dominant M2 microglial/monocyte phenotype resulting in the release of anti-inflammatory cytokines. Helper T-cells (Th1), IL-2, IFNγ, glutamate clearance, and mast cells in the brain have been shown to play neuroprotective roles to inhibit damaging effects of ischemic stroke. Green arrows represent stimulation. Lines with blunted ends (red) represent inhibition. The dashed red line represents inhibition of the PD-L1: PD-1 pathway only. See text for details. CCR2: CC chemokine receptor 2; PAMPs: pathogen-associated molecular patterns; LPS: lipopolysaccharides; DAMPs: damage-associated molecular patterns; IL-4: interleukin 4; IL-13: interleukin 13; IL-10: interleukin 10; IL-15: interleukin 15; IL-1α: interleukin 1 alpha; IFNγ: interferon gamma; TNF-α: tumor necrotic factor-alpha; C1q: complement component 1q; IL-2: interleukin 2; PD-L1: programmed death-ligand 1; PD-1: programmed death-1; NK: natural killer; CD: cluster of differentiation. (A color version of this figure is available in the online journal.)
